Relations of Homo sapiens CHRNA6 in Comparative Toxicogenomics Database, through Pathway Commons

CHRNA6 is affected by Arsenic Trioxide [PMID 20458559, 27829220]; N(alpha)-methyl-L-tryptophan [PMID 31054353]; Nicotine [PMID 12628473, 29293602, 30959089]; benzo[a]pyrene [PMID 27901495, 30157460]; ethyl methanesulfonate [PMID 23649840]; formaldehyde [PMID 23649840]; paracetamol [PMID 22230336]; valproic acid [PMID 29154799].